Crigler Najjar syndrome, type 2
Organism: Homo sapiens
Source: DisGeNet, disease

Members (2):
- UGT1A1, UGT1A4